Pathway figure: Bioinformatics workflow of microbiome profiling
Paper: Host-Microbiome Interaction and Cancer: Potential Application in Precision Medicine. Alejandra V. Contreras, et al. Front Physiol. 2016;7:606. PMC5145879, F1

Caption: Bioinformatics workflow of microbiome profiling. The first step is the data acquisition that can be derived from any NGS technology (Illumina, IonProton, PacBio) and generating of the FASTQ file to proceed with the analysis. In the quality control step, the aim is to clean and eliminate possible errors in data, for example, to discard low quality score and very short reads, quimeric and adapter sequences. In addition, it is important to evaluate the presence of some contaminants from other organisms, specific GC content bias or repeated sequences that may interfere with the assembly step. The following steps depend on the nature of data, whether the aim is to sequence a marker gene, such as the 16S rRNA gene or ITS, or to perform shotgun metagenomic sequencing. OTU clustering is a critical step and many algorithms and strategies have emerged to accomplish a proper classification of sequences for a more accurate determination of taxa proportions and diversity indexes (diversity assessment). Good assemblies and alignments are an important aspect to reach correct gene predictions in the whole genome pipeline. In the functional assignment step, we gather a biological understanding for regulation and gene pathway reconstruction, obtaining finally the microbiome profiling.
